Pathway figure: Signaling Pathways and Cellular Processes Regulated by Keratins, Vimentin, and Nestin
Paper: Intermediate Filaments as Effectors of Cancer Development and Metastasis: A Focus on Keratins, Vimentin, and Nestin. Pooja Sharma, et al. Cells. 2019 May;8(5):497. PMC6562751, Figure 2
Possible Homo sapiens genes, matched automatically to the figure's text: FGFR1, TRADD, SRC, TSC2, TSC1, EGFR, MTOR, HNRNPK, SMAD2, SMAD3, STAT3, AIRE, CXCR3, NLRP3, SP1, SP3, CDK5, GSK3B, RACK1, RAC1, CTNNB1, HRAS, AXL

Caption: Signaling Pathways and Cellular Processes Regulated by Keratins, Vimentin, and Nestin. Proteins and cellular processes activated (arrows) or inhibited (bar-headed lines) by (A,C) keratins, (B) nestin, and (D) vimentin. (A) Keratins in blue are involved in either activation or inhibition of proteins in black, and upregulate pro-tumorigenic processes in red. For example, K19 enables activation of multiple signaling molecules, including HER2, Src, and Notch for cell proliferation. Alternatively, multiple keratins may converge on a same cellular process as illustrated by regulation of cell migration by K8, K14, K17, K19, and K80 through various signaling molecules, including STAT3, hnRNP K, p38, Erk, and Akt. Processes, such as chemoresistance, that are directly linked to keratins indicate lack of known mediators. (B) Downstream factors and pro-tumorigenic processes in red regulated by nestin. Some of the better-known roles of nestin include maintaining cell stemness through CDK5 inhibition. (C) Keratins in red inhibit proteins in black and downregulate pro-tumorigenic processes in blue. For example, K6 inhibits cell migration by inactivating Src. Interestingly, K19 activates Notch signaling pathway to promote cell proliferation in hepatocellular carcinomas but inhibits Notch signaling to suppress proliferation of breast cancer cells. Such a difference exemplifies context-dependent functions of keratins. (D) Downstream factors and pro-tumorigenic processes in red regulated by vimentin. Vimentin is upregulated in cells that have gone through the epithelial-to-mesenchymal transition, and it promotes invasion and migration via activation of Erk and Rac1 signaling pathways.
